Relations of Homo sapiens BRSK2 in Comparative Toxicogenomics Database, through Pathway Commons
Gene-to-gene relations here were derived automatically, often by joining two papers through a shared chemical. They need not mean that one gene acts on the other.

BRSK2 is affected by 4,4'-sulfonyldiphenol [PMID 31601247]; Aflatoxin B2 alpha [PMID 30157460]; Arsenic [PMID 25304211]; CGP 52608 [PMID 28238834]; N(alpha)-methyl-L-tryptophan [PMID 31054353]; aflatoxin B1 [PMID 28458013, 30157460]; all-trans-retinoic acid [PMID 23724009]; atrazine [PMID 22378314]; benzo[a]pyrene [PMID 27901495, 30157460]; benzo[e]pyrene [PMID 30157460]; cisplatin [PMID 27392435]; coumarin [PMID 35688186]; methapyrilene [PMID 30157460]; paracetamol [PMID 29067470]; sulforaphane [PMID 31838189]; sunitinib [PMID 31533062]; urethane [PMID 28818685]; valproic acid [PMID 23527032, 29154799].
BRSK2 is in a complex with RORA.